Pathway: CTP biosynthesis via de novo pathway
Organism: Drosophila melanogaster (Fruit fly)

Class: Pyrimidine metabolism

Sub-pathway: CTP from UDP
Step 2 of 2: CTP synthase, gene Ctps, UniProt Q9VUL1, EC 6.3.4.2
  UTP + L-glutamine + ATP + H2O = CTP + L-glutamate + ADP + phosphate + 2 H(+) [RHEA:26426]
  Location: [Isoform 1]: Cytoplasm. [Isoform 2]: Cytoplasm
  Function: Catalyzes the ATP-dependent amination of UTP to CTP with either L-glutamine or ammonia as the source of nitrogen. Constitutes the rate-limiting enzyme in the synthesis of cytosine nucleotides.
  Function: [Isoform 1]: Required for assembly of cytoophidium in female germline cells (PubMed:23459760, PubMed:25223282). In nurse cells, CTPsyn filament assembly in the cytoophidium is regulated by Ack kinase which may thereby contribute to the control of CTP production at specific stages of oogenesis and development of the nurse cell membrane (PubMed:25223282).
